MNXR178739: TRANS-RXNAVI-26433.ce.brachyexp.CPD-221_CPD-221

Reaction: beta-D-glucosyl-(1->4)-beta-D-mannose (MNXM738880) [side 1] = beta-D-glucosyl-(1->4)-beta-D-mannose (MNXM738880) [side 2]
Mass and charge balanced. Transport between compartments.

The same reaction in each source database:
- ModelSEED rxn29404 (TRANS-RXNAVI-26433.ce.brachyexp.CPD-221_CPD-221): D-Glucosyl-D-mannose [outside] = D-Glucosyl-D-mannose [inside]
